Organism: Oceanobacillus iheyensis (strain DSM 14371 / CIP 107618 / JCM 11309 / KCTC 3954 / HTE831)

Sub-pathway: acetyl-CoA from myo-inositol
Step 7 of 7: Malonate-semialdehyde dehydrogenase 1, gene iolA1 (OB0816), UniProt Q8ES27, EC 1.2.1.27
  3-oxopropanoate + NAD(+) + CoA + H2O => hydrogencarbonate + acetyl-CoA + NADH + H(+) [RHEA:76615]
  2-methyl-3-oxopropanoate + NAD(+) + CoA + H2O => propanoyl-CoA + hydrogencarbonate + NADH + H(+) [RHEA:20804]
  Function: Catalyzes the oxidation of malonate semialdehyde (MSA) and methylmalonate semialdehyde (MMSA) into acetyl-CoA and propanoyl-CoA, respectively. Is involved in a myo-inositol catabolic pathway. Bicarbonate, and not CO2, is the end-product of the enzymatic reaction.
  Evidence for the pathway: by sequence model
Step 7 of 7: Malonate-semialdehyde dehydrogenase 2, gene iolA2 (OB2736), UniProt Q8EMV4, EC 1.2.1.27
  3-oxopropanoate + NAD(+) + CoA + H2O => hydrogencarbonate + acetyl-CoA + NADH + H(+) [RHEA:76615]
  2-methyl-3-oxopropanoate + NAD(+) + CoA + H2O => propanoyl-CoA + hydrogencarbonate + NADH + H(+) [RHEA:20804]
  Function: Catalyzes the oxidation of malonate semialdehyde (MSA) and methylmalonate semialdehyde (MMSA) into acetyl-CoA and propanoyl-CoA, respectively. Is involved in a myo-inositol catabolic pathway. Bicarbonate, and not CO2, is the end-product of the enzymatic reaction.
  Evidence for the pathway: by sequence model

Pathway: myo-inositol degradation into acetyl-CoA (polyol metabolism) in Oceanobacillus iheyensis (strain DSM 14371 / CIP 107618 / JCM 11309 / KCTC 3954 / HTE831).
